Members of one enzyme class:

- Transferred entry: 1.6.99.3 (Deleted entry)
- cytochrome-b5 reductase. 2 Fe(III)-[cytochrome b5] + NADH = 2 Fe(II)-[cytochrome b5] + NAD(+) + H(+)
- Deleted entry
- NADPH--hemoprotein reductase. 2 oxidized [cytochrome P450] + NADPH = 2 reduced [cytochrome P450] + NADP(+) + H(+)
- NADPH--cytochrome-c2 reductase. 2 Fe(III)-[cytochrome c2] + NADPH = 2 Fe(II)-[cytochrome c2] + NADP(+) + H(+)
- leghemoglobin reductase. (1) 2 Fe(III)-[leghemoglobin] + NADPH = 2 Fe(II)-[leghemoglobin] + NADP(+) + H(+). (2) 2 Fe(III)-[leghemoglobin] + NADH = 2 Fe(II)-[leghemoglobin] + NAD(+) + H(+)

These make up enzyme class EC 1.6.2.-: Oxidoreductases > Acting on NADH or NADPH > With a heme protein as acceptor.
